receptor-type tyrosine-protein phosphatase Q
KEGG ortholog K16910
Symbol: PTPRQ
EC: 3.1.3.48

Diseases:
* Deafness, autosomal dominant (H00604)
* Deafness, autosomal recessive (H00605)

Functional classification:
* KEGG Orthology (KO) > Brite Hierarchies > Protein families: metabolism > Protein phosphatases and associated proteins
* KEGG Orthology (KO) > Brite Hierarchies > Protein families: signaling and cellular processes > Cilium and associated proteins
* Enzymes > 3. Hydrolases > 3.1  Acting on ester bonds > 3.1.3  Phosphoric-monoester hydrolases > 3.1.3.48  protein-tyrosine-phosphatase
* Protein phosphatases and associated proteins > Protein tyrosine phosphatases (PTPs) > Class I PTPs (Classical) > Receptor PTPs
* Cilium and associated proteins > Other cilia and associated proteins > Stereociliary proteins

Genes in model organisms:
* Homo sapiens (human): PTPRQ
* Mus musculus (house mouse): Ptprq
* Rattus norvegicus (rat): Ptprq
* Danio rerio (zebrafish): ptprq

Cross-references:
* GO: 0005001

References:
* Jung H et al. Involvement of PTP-RQ in differentiation during adipogenesis of human mesenchymal stem cells. Biochem Biophys Res Commun 383:252-7 (2009) doi:10.1016/j.bbrc.2009.04.001
* Schraders M et al. Mutations in PTPRQ are a cause of autosomal-recessive nonsyndromic hearing impairment DFNB84 and associated with vestibular dysfunction. Am J Hum Genet 86:604-10 (2010) doi:10.1016/j.ajhg.2010.02.015
* Goodyear RJ et al. A receptor-like inositol lipid phosphatase is required for the maturation of developing cochlear hair bundles. J Neurosci 23:9208-19 (2003) doi:10.1523/JNEUROSCI.23-27-09208.2003
